Relations of Homo sapiens FGFRL1 in Comparative Toxicogenomics Database, through Pathway Commons
This database curates links between chemicals and genes. Its gene-to-gene pairs are inferred by rule, often only because both genes are linked to the same chemical, so the cited papers may not show a direct effect.

FGFRL1 has its expression controlled by INS [PMID 28628672].
FGFRL1 is affected by 17beta-estradiol [PMID 23019147, 32145629]; 3-isobutyl-1-methyl-7H-xanthine [PMID 28628672]; Arsenic [PMID 25304211]; acrolein [PMID 32699268]; alpha-pinene [PMID 32699268]; benzo[a]pyrene [PMID 27901495, 32234424]; bisphenol F [PMID 28628672]; cisplatin [PMID 20705681, 27594783]; copper(II) sulfate [PMID 19549813]; cosmetic [PMID 33325755]; dexamethasone [PMID 28628672]; dicrotophos [PMID 28302478]; doxorubicin [PMID 29803840]; flame retardant [PMID 33325755]; fonofos [PMID 22847954]; indometacin [PMID 28628672]; ozone [PMID 32699268]; paclitaxel [PMID 20705681]; parathion [PMID 22847954]; perfluorooctanoic acid [PMID 33325755]; phytoestrogen [PMID 33325755]; plasticiser [PMID 33325755]; sunitinib [PMID 31533062]; temozolomide [PMID 31758290]; terbufos [PMID 22847954].
FGFRL1 is affected by urethane [PMID 28818685]; valproic acid [PMID 29154799]; volatile organic compound [PMID 32699268].